Possible Homo sapiens genes, matched automatically to the figure's text: WEE1, YWHAB, ATM, PCNA, PRKDC, CCNH, E2F4, CCNA2, CDC45

Caption: Mean of 4 biological replicates, each representing 5-6 pooled HIOs.
Paper: Bacterial colonization stimulates a complex physiological response in the immature human intestinal epithelium. David R Hill, et al. eLife. 2017;6:e29132. PMC5711377, Figure 3—figure supplement 1
Pathway figure: Pathview () plot of the KEGG () pathway showing the Cell mitotic cycle ('HSA 04110') superimposed with RNA-seq expression data corresponding to the log2 -transformed fold change in expression of cell cycle transcripts from HIOs microinjected with E
